Transport (pathway) (part 5 of 10)

ModelSEED model template for microbial. Each reaction is followed by the functional roles that bring it into a model.

H2O [inside] + ATP [inside] + 3-Amino-2,3,6-trideoxy-L-lyxo-hexose [outside] => ADP [inside] + Phosphate [inside] + H+ [inside] + 3-Amino-2,3,6-trideoxy-L-lyxo-hexose [inside] (rxn18416; gapfilling)
H2O [inside] + ATP [inside] + alpha-D-fucopyranose [outside] => ADP [inside] + Phosphate [inside] + H+ [inside] + alpha-D-fucopyranose [inside] (rxn18417; gapfilling)
H2O [inside] + ATP [inside] + alpha-D-Lyxose [outside] => ADP [inside] + Phosphate [inside] + H+ [inside] + alpha-D-Lyxose [inside] (rxn18418; gapfilling)
H2O [inside] + ATP [inside] + N-Acetyl-D-chondrosamine [outside] => ADP [inside] + Phosphate [inside] + H+ [inside] + N-Acetyl-D-chondrosamine [inside] (rxn18419; gapfilling)
H2O [inside] + ATP [inside] + L-Glucose [outside] => ADP [inside] + Phosphate [inside] + H+ [inside] + L-Glucose [inside] (rxn18420; gapfilling)
H2O [inside] + ATP [inside] + 2-Deoxy-D-galactose [outside] => ADP [inside] + Phosphate [inside] + H+ [inside] + 2-Deoxy-D-galactose [inside] (rxn18421; gapfilling)
H2O [inside] + ATP [inside] + L-ribose [outside] => ADP [inside] + Phosphate [inside] + H+ [inside] + L-ribose [inside] (rxn18422; gapfilling)
H2O [inside] + ATP [inside] + N-Acetyl-D-galactosamine 1-phosphate [outside] => ADP [inside] + Phosphate [inside] + H+ [inside] + N-Acetyl-D-galactosamine 1-phosphate [inside] (rxn18423; gapfilling)
H2O [inside] + ATP [inside] + 3,6-anhydrogalactofuranose [outside] => ADP [inside] + Phosphate [inside] + H+ [inside] + 3,6-anhydrogalactofuranose [inside] (rxn18424; gapfilling)
H2O [inside] + ATP [inside] + Colitose [outside] => ADP [inside] + Phosphate [inside] + H+ [inside] + Colitose [inside] (rxn18425; gapfilling)
H2O [inside] + ATP [inside] + Abequose [outside] => ADP [inside] + Phosphate [inside] + H+ [inside] + Abequose [inside] (rxn18426; gapfilling)
H2O [inside] + ATP [inside] + tyvelose [outside] => ADP [inside] + Phosphate [inside] + H+ [inside] + tyvelose [inside] (rxn18427; gapfilling)
H2O [inside] + ATP [inside] + 3,6-dideoxy-L-arabino-hexose [outside] => ADP [inside] + Phosphate [inside] + H+ [inside] + 3,6-dideoxy-L-arabino-hexose [inside] (rxn18428; gapfilling)
H2O [inside] + ATP [inside] + (3,6-dideoxy-4-C-(1-hydroxyethyl)-D-xylo-hexose [outside] => ADP [inside] + Phosphate [inside] + H+ [inside] + (3,6-dideoxy-4-C-(1-hydroxyethyl)-D-xylo-hexose [inside] (rxn18429; gapfilling)
H2O [inside] + ATP [inside] + 3,6-dideoxy-D-ribo-hexose [outside] => ADP [inside] + Phosphate [inside] + H+ [inside] + 3,6-dideoxy-D-ribo-hexose [inside] (rxn18431; gapfilling)
H2O [inside] + ATP [inside] + L-Sorbose [outside] => ADP [inside] + Phosphate [inside] + H+ [inside] + L-Sorbose [inside] (rxn18432; gapfilling)
H2O [inside] + ATP [inside] + Sorbose [outside] => ADP [inside] + Phosphate [inside] + H+ [inside] + Sorbose [inside] (rxn18433; gapfilling)
H2O [inside] + ATP [inside] + beta-L-fucopyranose [outside] => ADP [inside] + Phosphate [inside] + H+ [inside] + beta-L-fucopyranose [inside] (rxn18434; gapfilling)
H2O [inside] + ATP [inside] + beta-D-Ribofuranose [outside] => ADP [inside] + Phosphate [inside] + H+ [inside] + beta-D-Ribofuranose [inside] (rxn18435; gapfilling)
H2O [inside] + ATP [inside] + Ribose [outside] => ADP [inside] + Phosphate [inside] + H+ [inside] + Ribose [inside] (rxn18436; gapfilling)
H2O [inside] + ATP [inside] + beta-L-Rhamnose [outside] => ADP [inside] + Phosphate [inside] + H+ [inside] + beta-L-Rhamnose [inside] (rxn18437; gapfilling)
H2O [inside] + ATP [inside] + N-Acetyl-alpha-neuraminate [outside] => ADP [inside] + Phosphate [inside] + H+ [inside] + N-Acetyl-alpha-neuraminate [inside] (rxn18438; gapfilling)
H2O [inside] + ATP [inside] + N-Acetyl-beta-neuraminate [outside] => ADP [inside] + Phosphate [inside] + H+ [inside] + N-Acetyl-beta-neuraminate [inside] (rxn18439; gapfilling)
H2O [inside] + ATP [inside] + beta-D-galactopyranoside, 1-methylethyl [outside] => ADP [inside] + Phosphate [inside] + H+ [inside] + beta-D-galactopyranoside, 1-methylethyl [inside] (rxn18440; gapfilling)
H2O [inside] + ATP [inside] + 2-deoxy-2-fluoro-beta-D-galactopyranosyl fluoride [outside] => ADP [inside] + Phosphate [inside] + H+ [inside] + 2-deoxy-2-fluoro-beta-D-galactopyranosyl fluoride [inside] (rxn18441; gapfilling)
H2O [inside] + ATP [inside] + 2-aminogalactopyranose [outside] => ADP [inside] + Phosphate [inside] + H+ [inside] + 2-aminogalactopyranose [inside] (rxn18442; gapfilling)
H2O [inside] + ATP [inside] + 1,5-anhydro-2-deoxy-D-lyxo-hex-1-enitol [outside] => ADP [inside] + Phosphate [inside] + H+ [inside] + 1,5-anhydro-2-deoxy-D-lyxo-hex-1-enitol [inside] (rxn18443; gapfilling)
H2O [inside] + ATP [inside] + 6-deoxy-D-sorbose [outside] => ADP [inside] + Phosphate [inside] + H+ [inside] + 6-deoxy-D-sorbose [inside] (rxn18444; gapfilling)
H2O [inside] + ATP [inside] + 5'-deoxyribose [outside] => ADP [inside] + Phosphate [inside] + H+ [inside] + 5'-deoxyribose [inside] (rxn18445; gapfilling)
H2O [inside] + ATP [inside] + beta-D-galactofuranose [outside] => ADP [inside] + Phosphate [inside] + H+ [inside] + beta-D-galactofuranose [inside] (rxn18446; gapfilling)
H2O [inside] + ATP [inside] + alpha-D-galactofuranose [outside] => ADP [inside] + Phosphate [inside] + H+ [inside] + alpha-D-galactofuranose [inside] (rxn18447; gapfilling)
H2O [inside] + ATP [inside] + L-Gulose [outside] => ADP [inside] + Phosphate [inside] + H+ [inside] + L-Gulose [inside] (rxn18448; gapfilling)
H2O [inside] + ATP [inside] + D-Erythrulose [outside] => ADP [inside] + Phosphate [inside] + H+ [inside] + D-Erythrulose [inside] (rxn18449; gapfilling)
H2O [inside] + ATP [inside] + D-Ribulose [outside] => ADP [inside] + Phosphate [inside] + H+ [inside] + D-Ribulose [inside] (rxn18450; gapfilling)
H2O [inside] + ATP [inside] + alpha-D-talose [outside] => ADP [inside] + Phosphate [inside] + H+ [inside] + alpha-D-talose [inside] (rxn18451; gapfilling)
H2O [inside] + ATP [inside] + D-Lyxulose [outside] => ADP [inside] + Phosphate [inside] + H+ [inside] + D-Lyxulose [inside] (rxn18452; gapfilling)
H2O [inside] + ATP [inside] + D-Erythrose [outside] => ADP [inside] + Phosphate [inside] + H+ [inside] + D-Erythrose [inside] (rxn18453; gapfilling)
H2O [inside] + ATP [inside] + L-Erythrulose [outside] => ADP [inside] + Phosphate [inside] + H+ [inside] + L-Erythrulose [inside] (rxn18454; gapfilling)
H2O [inside] + ATP [inside] + D-Chondrosamine [outside] => ADP [inside] + Phosphate [inside] + H+ [inside] + D-Chondrosamine [inside] (rxn18455; gapfilling)
H2O [inside] + ATP [inside] + beta D-Galactose [outside] => ADP [inside] + Phosphate [inside] + H+ [inside] + beta D-Galactose [inside] (rxn18456; gapfilling)
H2O [inside] + ATP [inside] + beta-D-Glucose [outside] => ADP [inside] + Phosphate [inside] + H+ [inside] + beta-D-Glucose [inside] (rxn18457; gapfilling)
H2O [inside] + ATP [inside] + D-Glyceraldehyde [outside] => ADP [inside] + Phosphate [inside] + H+ [inside] + D-Glyceraldehyde [inside] (rxn18458; gapfilling)
H2O [inside] + ATP [inside] + D-Gulose [outside] => ADP [inside] + Phosphate [inside] + H+ [inside] + D-Gulose [inside] (rxn18459; gapfilling)
H2O [inside] + ATP [inside] + D-Idose [outside] => ADP [inside] + Phosphate [inside] + H+ [inside] + D-Idose [inside] (rxn18460; gapfilling)
H2O [inside] + ATP [inside] + L-Fuculose [outside] => ADP [inside] + Phosphate [inside] + H+ [inside] + L-Fuculose [inside] (rxn18461; gapfilling)
H2O [inside] + ATP [inside] + beta-L-galactose [outside] => ADP [inside] + Phosphate [inside] + H+ [inside] + beta-L-galactose [inside] (rxn18462; gapfilling)
H2O [inside] + ATP [inside] + L-Glycerose [outside] => ADP [inside] + Phosphate [inside] + H+ [inside] + L-Glycerose [inside] (rxn18463; gapfilling)
H2O [inside] + ATP [inside] + beta-L-lyxopyranose [outside] => ADP [inside] + Phosphate [inside] + H+ [inside] + beta-L-lyxopyranose [inside] (rxn18464; gapfilling)
H2O [inside] + ATP [inside] + L-Ribulose [outside] => ADP [inside] + Phosphate [inside] + H+ [inside] + L-Ribulose [inside] (rxn18465; gapfilling)
H2O [inside] + ATP [inside] + C11476 [outside] => ADP [inside] + Phosphate [inside] + H+ [inside] + C11476 [inside] (rxn18466; gapfilling)
H2O [inside] + ATP [inside] + L-Lyxulose [outside] => ADP [inside] + Phosphate [inside] + H+ [inside] + L-Lyxulose [inside] (rxn18467; gapfilling)
H2O [inside] + ATP [inside] + D-Lyxose [outside] => ADP [inside] + Phosphate [inside] + H+ [inside] + D-Lyxose [inside] (rxn18468; gapfilling)
H2O [inside] + ATP [inside] + N-Acetyl-alpha-D-glucosamine 1-phosphate [outside] => ADP [inside] + Phosphate [inside] + H+ [inside] + N-Acetyl-alpha-D-glucosamine 1-phosphate [inside] (rxn18469; gapfilling)
H2O [inside] + ATP [inside] + N-Acetyl-beta-D-glucosamine [outside] => ADP [inside] + Phosphate [inside] + H+ [inside] + N-Acetyl-beta-D-glucosamine [inside] (rxn18470; gapfilling)
H2O [inside] + ATP [inside] + N-acetyl-beta-D-mannosamine [outside] => ADP [inside] + Phosphate [inside] + H+ [inside] + N-acetyl-beta-D-mannosamine [inside] (rxn18471; gapfilling)
H2O [inside] + ATP [inside] + N-Acetylmuramate [outside] => ADP [inside] + Phosphate [inside] + H+ [inside] + N-Acetylmuramate [inside] (rxn18472; gapfilling)
H2O [inside] + ATP [inside] + D-Psicose [outside] => ADP [inside] + Phosphate [inside] + H+ [inside] + D-Psicose [inside] (rxn18473; gapfilling)
H2O [inside] + ATP [inside] + alpha-L-Rhamnose [outside] => ADP [inside] + Phosphate [inside] + H+ [inside] + alpha-L-Rhamnose [inside] (rxn18474; gapfilling)
H2O [inside] + ATP [inside] + L-Rhamnulose [outside] => ADP [inside] + Phosphate [inside] + H+ [inside] + L-Rhamnulose [inside] (rxn18475; gapfilling)
H2O [inside] + ATP [inside] + Volemulose [outside] => ADP [inside] + Phosphate [inside] + H+ [inside] + Volemulose [inside] (rxn18476; gapfilling)
H2O [inside] + ATP [inside] + D-Tagatose [outside] => ADP [inside] + Phosphate [inside] + H+ [inside] + D-Tagatose [inside] (rxn18477; gapfilling)
H2O [inside] + ATP [inside] + butane, 2,3,4-trihydroxy-, (R*,S*)- [outside] => ADP [inside] + Phosphate [inside] + H+ [inside] + butane, 2,3,4-trihydroxy-, (R*,S*)- [inside] (rxn18478; gapfilling)
H2O [inside] + ATP [inside] + alpha-D-Xylose [outside] => ADP [inside] + Phosphate [inside] + H+ [inside] + alpha-D-Xylose [inside] (rxn18479; gapfilling)
H2O [inside] + ATP [inside] + Oligosaccharides [outside] <=> ADP [inside] + Phosphate [inside] + H+ [inside] + Oligosaccharides [inside] (rxn18480; gapfilling)
H2O [inside] + ATP [inside] + 4-Deoxy-beta-D-gluc-4-enuronosyl-(1,3)-N-acetyl-D-galactosamine 6-sulfate [outside] => ADP [inside] + Phosphate [inside] + H+ [inside] + 4-Deoxy-beta-D-gluc-4-enuronosyl-(1,3)-N-acetyl-D-galactosamine 6-sulfate [inside] (rxn18481; gapfilling)
H2O [inside] + ATP [inside] + allolactose [outside] => ADP [inside] + Phosphate [inside] + H+ [inside] + allolactose [inside] (rxn18482; gapfilling)
H2O [inside] + ATP [inside] + alpha-Maltose [outside] => ADP [inside] + Phosphate [inside] + H+ [inside] + alpha-Maltose [inside] (rxn18483; gapfilling)
H2O [inside] + ATP [inside] + beta-Cellobiose [outside] => ADP [inside] + Phosphate [inside] + H+ [inside] + beta-Cellobiose [inside] (rxn18484; gapfilling)
H2O [inside] + ATP [inside] + Cellotriose [outside] => ADP [inside] + Phosphate [inside] + H+ [inside] + Cellotriose [inside] (rxn18485; gapfilling)
H2O [inside] + ATP [inside] + Chitobiose [outside] => ADP [inside] + Phosphate [inside] + H+ [inside] + Chitobiose [inside] (rxn18486; gapfilling)
H2O [inside] + ATP [inside] + (1,6)-beta-galactobiose [outside] => ADP [inside] + Phosphate [inside] + H+ [inside] + (1,6)-beta-galactobiose [inside] (rxn18487; gapfilling)
H2O [inside] + ATP [inside] + trigalacturonate [outside] => ADP [inside] + Phosphate [inside] + H+ [inside] + trigalacturonate [inside] (rxn18488; gapfilling)
H2O [inside] + ATP [inside] + UDP-2,3-diacetamido-2,3-dideoxy-alpha-D-glucuronate [outside] => ADP [inside] + Phosphate [inside] + H+ [inside] + UDP-2,3-diacetamido-2,3-dideoxy-alpha-D-glucuronate [inside] (rxn18489; gapfilling)
H2O [inside] + ATP [inside] + UDP-2,3-diacetamido-2,3-dideoxy-alpha-D-mannuronate [outside] => ADP [inside] + Phosphate [inside] + H+ [inside] + UDP-2,3-diacetamido-2,3-dideoxy-alpha-D-mannuronate [inside] (rxn18490; gapfilling)
H2O [inside] + ATP [inside] + alpha-D-Aldosyl beta-D-fructoside [outside] => ADP [inside] + Phosphate [inside] + H+ [inside] + alpha-D-Aldosyl beta-D-fructoside [inside] (rxn18491; gapfilling)
H2O [inside] + ATP [inside] + alpha-D-Gal-(1->3)-alpha-D-Gal-(1->2)-beta-D-Fru [outside] => ADP [inside] + Phosphate [inside] + H+ [inside] + alpha-D-Gal-(1->3)-alpha-D-Gal-(1->2)-beta-D-Fru [inside] (rxn18492; gapfilling)
H2O [inside] + ATP [inside] + Mannosylfructose 6-phosphate [outside] => ADP [inside] + Phosphate [inside] + H+ [inside] + Mannosylfructose 6-phosphate [inside] (rxn18493; gapfilling)
H2O [inside] + ATP [inside] + Mannosylfructose [outside] => ADP [inside] + Phosphate [inside] + H+ [inside] + Mannosylfructose [inside] (rxn18494; gapfilling)
H2O [inside] + ATP [inside] + Melitose [outside] => ADP [inside] + Phosphate [inside] + H+ [inside] + Melitose [inside] (rxn18495; gapfilling)
H2O [inside] + ATP [inside] + beta-D-Galactosyl-(1->4)-L-rhamnose [outside] => ADP [inside] + Phosphate [inside] + H+ [inside] + beta-D-Galactosyl-(1->4)-L-rhamnose [inside] (rxn18496; gapfilling)
H2O [inside] + ATP [inside] + 2-(acetylamino)-4-O-(2-amino-2-deoxy-beta-D-glucopyranosyl)-2-deoxy-beta-D-glucopyranose [outside] => ADP [inside] + Phosphate [inside] + H+ [inside] + 2-(acetylamino)-4-O-(2-amino-2-deoxy-beta-D-glucopyranosyl)-2-deoxy-beta-D-glucopyranose [inside] (rxn18497; gapfilling)
H2O [inside] + ATP [inside] + Brachiose [outside] => ADP [inside] + Phosphate [inside] + H+ [inside] + Brachiose [inside] (rxn18498; gapfilling)
H2O [inside] + ATP [inside] + mediose [outside] => ADP [inside] + Phosphate [inside] + H+ [inside] + mediose [inside] (rxn18501; gapfilling)
H2O [inside] + ATP [inside] + 3-O-alpha-D-Mannopyranosyl-alpha-D-mannopyranose [outside] => ADP [inside] + Phosphate [inside] + H+ [inside] + 3-O-alpha-D-Mannopyranosyl-alpha-D-mannopyranose [inside] (rxn18502; gapfilling)
H2O [inside] + ATP [inside] + 3-O-(6-O-alpha-D-Xylosylphospho-alpha-D-mannopyranosyl)-alpha-D-mannopyranose [outside] => ADP [inside] + Phosphate [inside] + H+ [inside] + 3-O-(6-O-alpha-D-Xylosylphospho-alpha-D-mannopyranosyl)-alpha-D-mannopyranose [inside] (rxn18503; gapfilling)
H2O [inside] + ATP [inside] + Xylobiose [outside] => ADP [inside] + Phosphate [inside] + H+ [inside] + Xylobiose [inside] (rxn18504; gapfilling)
H2O [inside] + ATP [inside] + 2-O-(4-deoxy-beta-L-threo-hex-4-enopyranuronosyl)-alpha-L-rhamnopyranose [outside] => ADP [inside] + Phosphate [inside] + H+ [inside] + 2-O-(4-deoxy-beta-L-threo-hex-4-enopyranuronosyl)-alpha-L-rhamnopyranose [inside] (rxn18505; gapfilling)
H2O [inside] + ATP [inside] + avilamycin A [outside] => ADP [inside] + Phosphate [inside] + H+ [inside] + avilamycin A [inside] (rxn18506; gapfilling)
H2O [inside] + ATP [inside] + beta-D-4-Deoxy-delta4-GlcA-(1->4)-beta-D-Glc-(1->4)-alpha-L-Rha-(1->3)-beta-D-Glc [outside] => ADP [inside] + Phosphate [inside] + H+ [inside] + beta-D-4-Deoxy-delta4-GlcA-(1->4)-beta-D-Glc-(1->4)-alpha-L-Rha-(1->3)-beta-D-Glc [inside] (rxn18507; gapfilling)
H2O [inside] + ATP [inside] + beta-D-Glc-(1->4)-alpha-L-Rha-(1->3)-beta-D-Glc [outside] => ADP [inside] + Phosphate [inside] + H+ [inside] + beta-D-Glc-(1->4)-alpha-L-Rha-(1->3)-beta-D-Glc [inside] (rxn18508; gapfilling)
H2O [inside] + ATP [inside] + Cellopentaose [outside] => ADP [inside] + Phosphate [inside] + H+ [inside] + Cellopentaose [inside] (rxn18512; gapfilling)
H2O [inside] + ATP [inside] + Cellohexaose [outside] => ADP [inside] + Phosphate [inside] + H+ [inside] + Cellohexaose [inside] (rxn18513; gapfilling)
H2O [inside] + ATP [inside] + (1,3)-beta-xylobiose [outside] => ADP [inside] + Phosphate [inside] + H+ [inside] + (1,3)-beta-xylobiose [inside] (rxn18514; gapfilling)
H2O [inside] + ATP [inside] + L-arabinobiose [outside] => ADP [inside] + Phosphate [inside] + H+ [inside] + L-arabinobiose [inside] (rxn18517; gapfilling)
H2O [inside] + ATP [inside] + L-arabinotriose [outside] => ADP [inside] + Phosphate [inside] + H+ [inside] + L-arabinotriose [inside] (rxn18518; gapfilling)
H2O [inside] + ATP [inside] + Turanose [outside] => ADP [inside] + Phosphate [inside] + H+ [inside] + Turanose [inside] (rxn18523; gapfilling)
H2O [inside] + ATP [inside] + Melezitose [outside] => ADP [inside] + Phosphate [inside] + H+ [inside] + Melezitose [inside] (rxn18524; gapfilling)
H2O [inside] + ATP [inside] + agarobiose [outside] => ADP [inside] + Phosphate [inside] + H+ [inside] + agarobiose [inside] (rxn18528; gapfilling)
H2O [inside] + ATP [inside] + agarotriose [outside] => ADP [inside] + Phosphate [inside] + H+ [inside] + agarotriose [inside] (rxn18529; gapfilling)
H2O [inside] + ATP [inside] + 3,6-anhydro-alpha-L-galactopyranosyl-(1->3)-D-galactose [outside] => ADP [inside] + Phosphate [inside] + H+ [inside] + 3,6-anhydro-alpha-L-galactopyranosyl-(1->3)-D-galactose [inside] (rxn18530; gapfilling)
H2O [inside] + ATP [inside] + neoagarotetraose [outside] => ADP [inside] + Phosphate [inside] + H+ [inside] + neoagarotetraose [inside] (rxn18531; gapfilling)
H2O [inside] + ATP [inside] + neoagarotriose [outside] => ADP [inside] + Phosphate [inside] + H+ [inside] + neoagarotriose [inside] (rxn18532; gapfilling)
H2O [inside] + ATP [inside] + neoagarohexaose [outside] => ADP [inside] + Phosphate [inside] + H+ [inside] + neoagarohexaose [inside] (rxn18533; gapfilling)
H2O [inside] + ATP [inside] + neoagaropentaose [outside] => ADP [inside] + Phosphate [inside] + H+ [inside] + neoagaropentaose [inside] (rxn18534; gapfilling)
H2O [inside] + ATP [inside] + agarohexaose [outside] => ADP [inside] + Phosphate [inside] + H+ [inside] + agarohexaose [inside] (rxn18535; gapfilling)
H2O [inside] + ATP [inside] + agaropentaose [outside] => ADP [inside] + Phosphate [inside] + H+ [inside] + agaropentaose [inside] (rxn18536; gapfilling)
H2O [inside] + ATP [inside] + LS6-G [outside] => ADP [inside] + Phosphate [inside] + H+ [inside] + LS6-G [inside] (rxn18537; gapfilling)
H2O [inside] + ATP [inside] + neoagarooctaose [outside] => ADP [inside] + Phosphate [inside] + H+ [inside] + neoagarooctaose [inside] (rxn18538; gapfilling)
H2O [inside] + ATP [inside] + agaroheptaose [outside] => ADP [inside] + Phosphate [inside] + H+ [inside] + agaroheptaose [inside] (rxn18539; gapfilling)
H2O [inside] + ATP [inside] + neo-lambda-carratetraose [outside] => ADP [inside] + Phosphate [inside] + H+ [inside] + neo-lambda-carratetraose [inside] (rxn18540; gapfilling)
H2O [inside] + ATP [inside] + neo-lambda-carrahexaose [outside] => ADP [inside] + Phosphate [inside] + H+ [inside] + neo-lambda-carrahexaose [inside] (rxn18541; gapfilling)
H2O [inside] + ATP [inside] + neo-lambda-carrabiose [outside] => ADP [inside] + Phosphate [inside] + H+ [inside] + neo-lambda-carrabiose [inside] (rxn18542; gapfilling)
H2O [inside] + ATP [inside] + 2-acetamido-4-O-(2-amino-2-deoxy-beta-D-glucopyranosyl)-2-deoxy-D-glucose [outside] => ADP [inside] + Phosphate [inside] + H+ [inside] + 2-acetamido-4-O-(2-amino-2-deoxy-beta-D-glucopyranosyl)-2-deoxy-D-glucose [inside] (rxn18543; gapfilling)
H2O [inside] + ATP [inside] + 2-amino-4-O-(2-amino-2-deoxy-beta-D-glucopyranosyl)-2-deoxy-beta-D-glucopyranose [outside] => ADP [inside] + Phosphate [inside] + H+ [inside] + 2-amino-4-O-(2-amino-2-deoxy-beta-D-glucopyranosyl)-2-deoxy-beta-D-glucopyranose [inside] (rxn18544; gapfilling)
H2O [inside] + ATP [inside] + alpha-D-glucopyranosyl-(1->4)-[alpha-D-glucopyranosyl-(1->6)]-D-glucose [outside] => ADP [inside] + Phosphate [inside] + H+ [inside] + alpha-D-glucopyranosyl-(1->4)-[alpha-D-glucopyranosyl-(1->6)]-D-glucose [inside] (rxn18545; gapfilling)
H2O [inside] + ATP [inside] + beta-D-glucosaminyl-(1->4)-beta-D-glucosamine-6-phosphate [outside] => ADP [inside] + Phosphate [inside] + H+ [inside] + beta-D-glucosaminyl-(1->4)-beta-D-glucosamine-6-phosphate [inside] (rxn18546; gapfilling)
H2O [inside] + ATP [inside] + Gal-1->2-(GlcUA-1->2)-Man-1->3-Gal [outside] => ADP [inside] + Phosphate [inside] + H+ [inside] + Gal-1->2-(GlcUA-1->2)-Man-1->3-Gal [inside] (rxn18547; gapfilling)
H2O [inside] + ATP [inside] + mannobiose [outside] => ADP [inside] + Phosphate [inside] + H+ [inside] + mannobiose [inside] (rxn18548; gapfilling)
H2O [inside] + ATP [inside] + alpha-Maltose 1-phosphate [outside] => ADP [inside] + Phosphate [inside] + H+ [inside] + alpha-Maltose 1-phosphate [inside] (rxn18549; gapfilling)
H2O [inside] + ATP [inside] + 4-O-beta-D-Mannopyranosyl-D-glucopyranose [outside] => ADP [inside] + Phosphate [inside] + H+ [inside] + 4-O-beta-D-Mannopyranosyl-D-glucopyranose [inside] (rxn18550; gapfilling)
H2O [inside] + ATP [inside] + 3-O-alpha-D-glucopyranosyl-L-rhamnopyranose [outside] => ADP [inside] + Phosphate [inside] + H+ [inside] + 3-O-alpha-D-glucopyranosyl-L-rhamnopyranose [inside] (rxn18551; gapfilling)
H2O [inside] + ATP [inside] + D-Glucosyl-D-mannose [outside] => ADP [inside] + Phosphate [inside] + H+ [inside] + D-Glucosyl-D-mannose [inside] (rxn18553; gapfilling)
H2O [inside] + ATP [inside] + Lactulose [outside] => ADP [inside] + Phosphate [inside] + H+ [inside] + Lactulose [inside] (rxn18554; gapfilling)
H2O [inside] + ATP [inside] + Gentiobiose [outside] => ADP [inside] + Phosphate [inside] + H+ [inside] + Gentiobiose [inside] (rxn18555; gapfilling)
H2O [inside] + ATP [inside] + 3-O-b-D-galactopyranosyl-D-arabinose [outside] => ADP [inside] + Phosphate [inside] + H+ [inside] + 3-O-b-D-galactopyranosyl-D-arabinose [inside] (rxn18556; gapfilling)
H2O [inside] + ATP [inside] + 6-O-alpha-D-galactopyranosyl-D-gluconic acid [outside] => ADP [inside] + Phosphate [inside] + H+ [inside] + 6-O-alpha-D-galactopyranosyl-D-gluconic acid [inside] (rxn18557; gapfilling)
H2O [inside] + ATP [inside] + Sucralose [outside] => ADP [inside] + Phosphate [inside] + H+ [inside] + Sucralose [inside] (rxn18558; gapfilling)
H2O [inside] + ATP [inside] + 1-O-beta-D-glucopyranosyl-D-mannitol [outside] => ADP [inside] + Phosphate [inside] + H+ [inside] + 1-O-beta-D-glucopyranosyl-D-mannitol [inside] (rxn18559; gapfilling)
H2O [inside] + ATP [inside] + Mannobiose [outside] => ADP [inside] + Phosphate [inside] + H+ [inside] + Mannobiose [inside] (rxn18560; gapfilling)
H2O [inside] + ATP [inside] + O-alpha-D-galactopyranosyl-(1->6)-O-alpha-D-galactopyranosyl-(1->2)-4-O-methyl-chiro-inositol [outside] => ADP [inside] + Phosphate [inside] + H+ [inside] + O-alpha-D-galactopyranosyl-(1->6)-O-alpha-D-galactopyranosyl-(1->2)-4-O-methyl-chiro-inositol [inside] (rxn18561; gapfilling)
H2O [inside] + ATP [inside] + Manninotriose [outside] => ADP [inside] + Phosphate [inside] + H+ [inside] + Manninotriose [inside] (rxn18564; gapfilling)
H2O [inside] + ATP [inside] + O-alpha-D-galactopyranosyl-(1->6)-O-alpha-D-galactopyranosyl-(1->2)-1D-chiro-inositol [outside] => ADP [inside] + Phosphate [inside] + H+ [inside] + O-alpha-D-galactopyranosyl-(1->6)-O-alpha-D-galactopyranosyl-(1->2)-1D-chiro-inositol [inside] (rxn18565; gapfilling)
H2O [inside] + ATP [inside] + fagopyritol B3 [outside] => ADP [inside] + Phosphate [inside] + H+ [inside] + fagopyritol B3 [inside] (rxn18566; gapfilling)
H2O [inside] + ATP [inside] + O-alpha-D-galactopyranosyl-(1->6)-O-alpha-D-galactopyranosyl-(1->3)-1D-chiro-inositol [outside] => ADP [inside] + Phosphate [inside] + H+ [inside] + O-alpha-D-galactopyranosyl-(1->6)-O-alpha-D-galactopyranosyl-(1->3)-1D-chiro-inositol [inside] (rxn18567; gapfilling)
H2O [inside] + ATP [inside] + O-alpha-D-galactopyranosyl-(1->6)-O-alpha-D-galactopyranosyl-(1->6)-O-alpha-D-galactopyranosyl-(1->3)-1D-chiro-inositol [outside] => ADP [inside] + Phosphate [inside] + H+ [inside] + O-alpha-D-galactopyranosyl-(1->6)-O-alpha-D-galactopyranosyl-(1->6)-O-alpha-D-galactopyranosyl-(1->3)-1D-chiro-inositol [inside] (rxn18568; gapfilling)
H2O [inside] + ATP [inside] + agarotetraose [outside] => ADP [inside] + Phosphate [inside] + H+ [inside] + agarotetraose [inside] (rxn18569; gapfilling)
H2O [inside] + ATP [inside] + beta-D-apiofuranosyl-(1->6)-D-glucose [outside] => ADP [inside] + Phosphate [inside] + H+ [inside] + beta-D-apiofuranosyl-(1->6)-D-glucose [inside] (rxn18570; gapfilling)
H2O [inside] + ATP [inside] + alpha-D-Galp2,6S2-(1->3)-beta-D-Galp2S-(1->4)-alpha-D-Galp2,6S2-(1->3)-D-Galp2S [outside] => ADP [inside] + Phosphate [inside] + H+ [inside] + alpha-D-Galp2,6S2-(1->3)-beta-D-Galp2S-(1->4)-alpha-D-Galp2,6S2-(1->3)-D-Galp2S [inside] (rxn18571; gapfilling)
H2O [inside] + ATP [inside] + tetraacyldisaccharide-4-phosphate [outside] => ADP [inside] + Phosphate [inside] + H+ [inside] + tetraacyldisaccharide-4-phosphate [inside] (rxn18572; gapfilling)
H2O [inside] + ATP [inside] + Maltose [outside] => ADP [inside] + Phosphate [inside] + H+ [inside] + Maltose [inside] (rxn18573; gapfilling)
H2O [inside] + ATP [inside] + Melibiose [outside] => ADP [inside] + Phosphate [inside] + H+ [inside] + Melibiose [inside] (rxn18574; gapfilling)
H2O [inside] + ATP [inside] + Sucrose [outside] => ADP [inside] + Phosphate [inside] + H+ [inside] + Sucrose [inside] (rxn18575; gapfilling)
H2O [inside] + ATP [inside] + Polar-amino-acids [outside] <=> ADP [inside] + Phosphate [inside] + H+ [inside] + Polar-amino-acids [inside] (rxn18576; gapfilling)
H2O [inside] + ATP [inside] + L-hydroxyarginine [outside] => ADP [inside] + Phosphate [inside] + H+ [inside] + L-hydroxyarginine [inside] (rxn18577; gapfilling)
H2O [inside] + ATP [inside] + D-Asparagine [outside] => ADP [inside] + Phosphate [inside] + H+ [inside] + D-Asparagine [inside] (rxn18578; gapfilling)
H2O [inside] + ATP [inside] + L-Tyrosine [outside] => ADP [inside] + Phosphate [inside] + H+ [inside] + L-Tyrosine [inside] (rxn18579; gapfilling)
H2O [inside] + ATP [inside] + Non-polar-amino-acids [outside] <=> ADP [inside] + Phosphate [inside] + H+ [inside] + Non-polar-amino-acids [inside] (rxn18580; gapfilling)
H2O [inside] + ATP [inside] + D-Valine [outside] => ADP [inside] + Phosphate [inside] + H+ [inside] + D-Valine [inside] (rxn18581; gapfilling)
H2O [inside] + ATP [inside] + 4-fluoro-L-tryptophan [outside] => ADP [inside] + Phosphate [inside] + H+ [inside] + 4-fluoro-L-tryptophan [inside] (rxn18582; gapfilling)
H2O [inside] + ATP [inside] + Selenocysteine [outside] => ADP [inside] + Phosphate [inside] + H+ [inside] + Selenocysteine [inside] (rxn18583; gapfilling)
H2O [inside] + ATP [inside] + L-Phenylalanine [outside] => ADP [inside] + Phosphate [inside] + L-Phenylalanine [inside] + H+ [inside] (rxn18584; gapfilling)
H2O [inside] + ATP [inside] + L-Tryptophan [outside] => ADP [inside] + Phosphate [inside] + L-Tryptophan [inside] + H+ [inside] (rxn18585; gapfilling)
H2O [inside] + ATP [inside] + OLIGOPEPTIDES [outside] <=> ADP [inside] + Phosphate [inside] + H+ [inside] + OLIGOPEPTIDES [inside] (rxn18586; gapfilling)
H2O [inside] + ATP [inside] + D-alpha-glutamine, N2-(N-(N-acetylmuramoyl)-L-alanyl)- [outside] => ADP [inside] + Phosphate [inside] + H+ [inside] + D-alpha-glutamine, N2-(N-(N-acetylmuramoyl)-L-alanyl)- [inside] (rxn18587; gapfilling)
H2O [inside] + ATP [inside] + Gramicidin S [outside] => ADP [inside] + Phosphate [inside] + H+ [inside] + Gramicidin S [inside] (rxn18589; gapfilling)
H2O [inside] + ATP [inside] + Nodularin [outside] => ADP [inside] + Phosphate [inside] + H+ [inside] + Nodularin [inside] (rxn18590; gapfilling)
H2O [inside] + ATP [inside] + Anabaenopeptilide 90B [outside] => ADP [inside] + Phosphate [inside] + H+ [inside] + Anabaenopeptilide 90B [inside] (rxn18591; gapfilling)
H2O [inside] + ATP [inside] + Anabaenopeptilide 90A [outside] => ADP [inside] + Phosphate [inside] + H+ [inside] + Anabaenopeptilide 90A [inside] (rxn18592; gapfilling)
H2O [inside] + ATP [inside] + Nostopeptolide A2 [outside] => ADP [inside] + Phosphate [inside] + H+ [inside] + Nostopeptolide A2 [inside] (rxn18593; gapfilling)
H2O [inside] + ATP [inside] + Nostopeptolide A1 [outside] => ADP [inside] + Phosphate [inside] + H+ [inside] + Nostopeptolide A1 [inside] (rxn18594; gapfilling)
H2O [inside] + ATP [inside] + Nostocyclopeptide A1 [outside] => ADP [inside] + Phosphate [inside] + H+ [inside] + Nostocyclopeptide A1 [inside] (rxn18595; gapfilling)
H2O [inside] + ATP [inside] + Nostocyclopeptide A2 [outside] => ADP [inside] + Phosphate [inside] + H+ [inside] + Nostocyclopeptide A2 [inside] (rxn18596; gapfilling)
H2O [inside] + ATP [inside] + Nostocyclopeptide A3 [outside] => ADP [inside] + Phosphate [inside] + H+ [inside] + Nostocyclopeptide A3 [inside] (rxn18597; gapfilling)
H2O [inside] + ATP [inside] + Barbamide [outside] => ADP [inside] + Phosphate [inside] + H+ [inside] + Barbamide [inside] (rxn18598; gapfilling)
H2O [inside] + ATP [inside] + Curacin A [outside] => ADP [inside] + Phosphate [inside] + H+ [inside] + Curacin A [inside] (rxn18599; gapfilling)
H2O [inside] + ATP [inside] + curacin B [outside] => ADP [inside] + Phosphate [inside] + H+ [inside] + curacin B [inside] (rxn18600; gapfilling)
H2O [inside] + ATP [inside] + aeruginosin 98-b [outside] => ADP [inside] + Phosphate [inside] + H+ [inside] + aeruginosin 98-b [inside] (rxn18601; gapfilling)
H2O [inside] + ATP [inside] + aeruginosin A [outside] => ADP [inside] + Phosphate [inside] + H+ [inside] + aeruginosin A [inside] (rxn18602; gapfilling)
H2O [inside] + ATP [inside] + microginin 690 [outside] => ADP [inside] + Phosphate [inside] + H+ [inside] + microginin 690 [inside] (rxn18603; gapfilling)
H2O [inside] + ATP [inside] + Aeruginopeptin 95B [outside] => ADP [inside] + Phosphate [inside] + H+ [inside] + Aeruginopeptin 95B [inside] (rxn18604; gapfilling)
H2O [inside] + ATP [inside] + Aeruginopeptin 95A [outside] => ADP [inside] + Phosphate [inside] + H+ [inside] + Aeruginopeptin 95A [inside] (rxn18605; gapfilling)
H2O [inside] + ATP [inside] + Aeruginopeptin 228B [outside] => ADP [inside] + Phosphate [inside] + H+ [inside] + Aeruginopeptin 228B [inside] (rxn18606; gapfilling)
H2O [inside] + ATP [inside] + Aeruginopeptin 228A [outside] => ADP [inside] + Phosphate [inside] + H+ [inside] + Aeruginopeptin 228A [inside] (rxn18607; gapfilling)
H2O [inside] + ATP [inside] + Aeruginopeptin 917S-B [outside] => ADP [inside] + Phosphate [inside] + H+ [inside] + Aeruginopeptin 917S-B [inside] (rxn18608; gapfilling)
H2O [inside] + ATP [inside] + Aeruginopeptin 917S-C [outside] => ADP [inside] + Phosphate [inside] + H+ [inside] + Aeruginopeptin 917S-C [inside] (rxn18609; gapfilling)
H2O [inside] + ATP [inside] + Microcystilide A [outside] => ADP [inside] + Phosphate [inside] + H+ [inside] + Microcystilide A [inside] (rxn18610; gapfilling)
H2O [inside] + ATP [inside] + motuporin [outside] => ADP [inside] + Phosphate [inside] + H+ [inside] + motuporin [inside] (rxn18611; gapfilling)
H2O [inside] + ATP [inside] + bistratamide A [outside] => ADP [inside] + Phosphate [inside] + H+ [inside] + bistratamide A [inside] (rxn18612; gapfilling)
H2O [inside] + ATP [inside] + bistratamide B [outside] => ADP [inside] + Phosphate [inside] + H+ [inside] + bistratamide B [inside] (rxn18613; gapfilling)
H2O [inside] + ATP [inside] + bistratamide E [outside] => ADP [inside] + Phosphate [inside] + H+ [inside] + bistratamide E [inside] (rxn18614; gapfilling)
H2O [inside] + ATP [inside] + dendroamide A [outside] => ADP [inside] + Phosphate [inside] + H+ [inside] + dendroamide A [inside] (rxn18615; gapfilling)
H2O [inside] + ATP [inside] + obyanamide [outside] => ADP [inside] + Phosphate [inside] + H+ [inside] + obyanamide [inside] (rxn18616; gapfilling)
H2O [inside] + ATP [inside] + nostocyclamide [outside] => ADP [inside] + Phosphate [inside] + H+ [inside] + nostocyclamide [inside] (rxn18617; gapfilling)
H2O [inside] + ATP [inside] + nostocyclamide M [outside] => ADP [inside] + Phosphate [inside] + H+ [inside] + nostocyclamide M [inside] (rxn18618; gapfilling)
H2O [inside] + ATP [inside] + raocyclamide A [outside] => ADP [inside] + Phosphate [inside] + H+ [inside] + raocyclamide A [inside] (rxn18619; gapfilling)
H2O [inside] + ATP [inside] + raocyclamide B [outside] => ADP [inside] + Phosphate [inside] + H+ [inside] + raocyclamide B [inside] (rxn18620; gapfilling)
H2O [inside] + ATP [inside] + tenuecyclamide A [outside] => ADP [inside] + Phosphate [inside] + H+ [inside] + tenuecyclamide A [inside] (rxn18621; gapfilling)
H2O [inside] + ATP [inside] + tenuecyclamide C [outside] => ADP [inside] + Phosphate [inside] + H+ [inside] + tenuecyclamide C [inside] (rxn18622; gapfilling)